MNXR129404: L-amino-acid oxidase

Reaction: 4-Methyl-2-oxopentanoate methyl ester + NH4(+) + H2O2 = methyl L-leucinate + O2 + H2O
Not balanced or not checked.
EC numbers: 1.4.3.2 (L-amino-acid oxidase)

The same reaction in each source database:
- SABIO-RK 10061: H2O + O2 + L-Leucine methyl ester = NH3 + H2O2 + 4-Methyl-2-oxopentanoate methyl ester
